PTCD3: pathway-derived functional interactions
Reactome functional interaction network. Organism: Homo sapiens.

PTCD3 acts on [catalysis, same complex, shared input] GADD45GIP1, MRPL1, MRPL10, MRPL11, MRPL12, MRPL13, MRPL14, MRPL15, MRPL16, MRPL17, MRPL18, MRPL19, MRPL2, MRPL20, MRPL21, MRPL22, MRPL23, MRPL24, MRPL27, MRPL28, MRPL3, MRPL30, MRPL32, MRPL33, MRPL34, MRPL35, MRPL36, MRPL37, MRPL38, MRPL39, MRPL4, MRPL40, MRPL41, MRPL42, MRPL43, MRPL44, MRPL45, MRPL46, MRPL47, MRPL48, MRPL49, MRPL50, MRPL51, MRPL52, MRPL53, MRPL54, MRPL55, MRPL57, MRPL58, MRPL9, OXA1L.
PTCD3 is functionally linked, without direction, to [same complex, shared input] GFM1, GFM2, MRRF, MTIF2, MTIF3, MTRF1L, TUFM.
PTCD3 is functionally linked, without direction, to [same complex] AURKAIP1, CHCHD1, DAP3, ERAL1, KGD4, MRPS10, MRPS11, MRPS12, MRPS14, MRPS15, MRPS16, MRPS17, MRPS18A, MRPS18B, MRPS18C, MRPS2, MRPS21, MRPS22, MRPS23, MRPS24, MRPS25, MRPS26, MRPS27, MRPS28, MRPS30, MRPS31, MRPS33, MRPS34, MRPS35, MRPS5, MRPS6, MRPS7, MRPS9.